Glutathione biosynthesis in Caulobacter vibrioides (strain ATCC 19089 / CIP 103742 / CB 15) (Caulobacter crescentus)

Class: Sulfur metabolism

Sub-pathway: glutathione from L-cysteine and L-glutamate
Step 2 of 2: Glutathione synthetase, gene gshB (CC_0141), UniProt Q9ABS9, EC 6.3.2.3
  gamma-L-glutamyl-L-cysteine + glycine + ATP = glutathione + ADP + phosphate + H(+) [RHEA:13557]
  Cofactors: Mg(2+), Mn(2+)
  Evidence for the pathway: by sequence model
